Organism: Homo sapiens
Source: DisGeNet, disease

Members (8):
- ANK1, CAD, DHODH, EPB42, SLC4A1, SPTA1, SPTB, UMPS

Category: Hereditary spherocytosis